E3 ubiquitin ligase: sel-11 (E3 ubiquitin-protein ligase hrd-1)
Species: Caenorhabditis elegans
Database: UbiBrowser, known E3 ligase substrates
Description: E3 family: RING

Substrates (1):
- atln-1 (GB1/RHD3-type G domain-containing protein): PMID 32916628
